PPP5C (Homo sapiens): relations recorded in Comparative Toxicogenomics Database
Gene-to-gene relations here were derived automatically, often by joining two papers through a shared chemical. They need not mean that one gene acts on the other.

PPP5C has its state changed by OGA.
PPP5C is affected by 4,4'-sulfonyldiphenol [PMID 31601247]; ATP [PMID 23184943]; Arsenic [PMID 25304211]; Bisphenol B [PMID 34186270]; CGP 52608 [PMID 28238834]; Copper [PMID 30911355]; Cuprizon [PMID 34122009]; Glyphosate [PMID 31295307]; N-acetyl-L-cysteine [PMID 18703135]; acrylamide [PMID 32763439]; aflatoxin B1 [PMID 30157460]; all-trans-retinoic acid [PMID 16054129]; aristolochic acid A [PMID 33212167]; benzo[a]pyrene [PMID 30157460]; bisphenol A [PMID 31601247, 37567409]; bisphenol F [PMID 34186270]; bortezomib [PMID 20977926]; cadmium dichloride [PMID 18703135]; cannabidiol [PMID 34122009]; chelator [PMID 30911355]; chlorogenic acid [PMID 29136249]; coumarin [PMID 35688186]; coumestrol [PMID 19167446]; curcumin [PMID 31521693]; cyclosporin A [PMID 20106945].
PPP5C is affected by diazinon [PMID 22964155]; doxorubicin [PMID 29385562]; enzyme inhibitor [PMID 23301498]; fulvestrant [PMID 31601247]; haloperidol [PMID 34122009]; hydrogen peroxide [PMID 31521693]; ivermectin [PMID 32959892]; ozone [PMID 23033980]; paracetamol [PMID 29136249]; sodium arsenite [PMID 28589171, 29361514, 34032870]; sunitinib [PMID 31533062]; trichostatin A [PMID 28542535].
PPP5C is in a complex with CHORDC1; ITGB1BP2; RORA.